NADP+ + 5,6-Dihydro-thymine = NADPH + Thymine ( Pyrimidine Nucleotides and Nucleosides metabolism )
Source: INOH, through Pathway Commons. Organism: Homo sapiens.
The pairs below are inferred automatically from reactions and complexes. Any citations are for those, not for the pair itself. Where INOH names a whole class, such as kinases, every member is listed, tested or not.

Binary relations derived from the pathway's reactions:
thymine is consumed under control of DPYD [PMID 1512248, 8083224, 8221682, 14705962].
5,6-dihydrothymine is consumed under control of DPYD [PMID 1512248, 8221682].
thymine is used to produce 5,6-dihydrothymine [PMID 1260500, 1512248, 8083224, 8221682, 8615641].
5,6-dihydrothymine is used to produce thymine [PMID 1512248, 8221682].
DPYD controls production of thymine [PMID 1512248, 8221682]; 5,6-dihydrothymine [PMID 1512248, 8083224, 8221682, 14705962].

Genes (1): DPYD
Small molecules (2): 5,6-dihydrothymine; thymine